MNXR100787: Isocitrate transport inout via proton symport

Reaction: PMF (MNXM01) [side 1] + isocitrate(3-) (MNXM89661) [side 1] = PMF (MNXM01) [side 2] + isocitrate(3-) (MNXM89661) [side 2]
Mass and charge balanced. Transport between compartments.

The same reaction in each source database:
- BiGG ICITt2 (Isocitrate transport inout via proton symport): H+ [cytosol] + Isocitrate [cytosol] = H+ [extracellular] + Isocitrate [extracellular]
- BiGG ICITt_kt (Isocitrate transport in via proton symport): H+ [cytosol] + Isocitrate [cytosol] = H+ [periplasm] + Isocitrate [periplasm]
- ModelSEED rxn05590 (isocitrate transport in/out via proton symport; ICITt2; isocitrate transport in via proton symport): H+ [outside] + Isocitrate [outside] = H+ [inside] + Isocitrate [inside]
- ModelSEED rxn12802 (isocitrate transport in via proton symport; ICITt-kt; isocitrate transport in/out via proton symport): H+ [outside] + Isocitrate [outside] = H+ [inside] + Isocitrate [inside]
